Candidate Homo sapiens genes, from OCR of the figure and alias matching: HMGB1, TLR2, TLR4, TLR9, IL1B

Caption: Receptors that sense danger signals released from neighboring injured retinal pigment epithelial (RPE) cells. Toll-like receptors (TLRs) and the receptor for AGE (RAGE) can detect danger signals released from or generated by dying RPE cells. Once stimulated, TLRs and RAGE activate the transcription factor nuclear factor kappa B (NFkB), thereby turning on the transcription of many pro-inflammatory genes and consequently inducing an inflammatory response. The DAMP molecules ATP and monosodium urate stimulate a pathway that works through Nod-like receptor NACHT, LRR, and PYD containing protein-3 (NALP3) and leads to the production of the proinflammatory cytokine interleukin-1β (IL-1β) and IL-18. Those pathways surrounded by dotted lines indicate a current lack of data supporting a functional pathway in RPE cells.Abbreviations: AGE, advanced glycation endproducts; OxLDL, oxidized low density proteins.
Paper: Progress and perspectives on the role of RPE cell inflammatory responses in the development of age-related macular degeneration. Suofu Qin, et al. J Inflamm Res. 2008;1:49-65. PMC3218720, Figure 2
Pathway figure: Receptors that sense danger signals released from neighboring injured retinal pigment epithelial (RPE) cells
